Reaction: 1,2-Diacyl-sn-glycerol(16:0/20:5(5Z,8Z,11Z,14Z,17Z)) + Phosphatidylethanolamine(14:0/20:4(5Z,8Z,11Z,14Z)) = Triacylglycerol (16:0/20:5(5Z,8Z,11Z,14Z,17Z)/20:4(5Z,8Z,11Z,14Z)) + 1-tetradecanoyl-sn-glycero-3-phosphoethanolamine
Not balanced or not checked.
Compounds:
- 1,2-Diacyl-sn-glycerol(16:0/20:5(5Z,8Z,11Z,14Z,17Z)) (MNXM1091517; biggM:12dgr160205n3)
- Phosphatidylethanolamine(14:0/20:4(5Z,8Z,11Z,14Z)) (MNXM1093842; biggM:pe140204n6)
- Triacylglycerol (16:0/20:5(5Z,8Z,11Z,14Z,17Z)/20:4(5Z,8Z,11Z,14Z)) (MNXM1094183; biggM:tag160205n3204n6)
- 1-tetradecanoyl-sn-glycero-3-phosphoethanolamine (MNXM1369092; chebi:84299), C19H40NO7P, charge 0, SMILES CCCCCCCCCCCCCC(=O)OC[C@@H](O)COP(=O)([O-])OCC[NH3+]

The same reaction in each source database:
- BiGG: 1-Acyl-sn-glycero-3-phosphoethanolamine (n-C14:0) + Triacylglycerol (16:0/20:5(5Z,8Z,11Z,14Z,17Z)/20:4(5Z,8Z,11Z,14Z)) = 1,2-Diacyl-sn-glycerol(16:0/20:5(5Z,8Z,11Z,14Z,17Z)) + Phosphatidylethanolamine(14:0/20:4(5Z,8Z,11Z,14Z))

Names: Phospholipid: diacylglycerol acyltransferase (16:0/20:5(5Z,8Z,11Z,14Z,17Z)/20:4(5Z,8Z,11Z,14Z))

Source identifiers: BiGG PLDAGAT_PALM_EPA_ARA_PE_9_c
MetaNetX MNXR161899
